Caption: Predicted metabolic functions of the Hakuba co-assembly. Each overall feature is color coded according to metabolic function (assimilatory sulfate reduction, orange; nitrogen cycle, purple; carbon cycle, blue; transporter, pink; or energy conservation, green). Dotted, gray arrows indicate the gene is not present while the dotted box is a zoom-in of the MetVF/MvhD/HdrABC-like complex. Double arrows indicate one or more genes are involved which are not depicted. Abbreviations: ABC (ABC transporter), Acs (acetyl-CoA synthase), AcyP (acylphosphatase), Adh (alcohol dehydrogenase; as YiaY), Afu (iron(III) transport system), Arc (carbamate kinase), Arg (amino-acid N-acetyltransferase), APS (adenosine-5′-phosphosulfate), AOR (aldehyde ferredoxin oxidoreductase), Cbi (cobalt/nickel transport system), Cdh (carbon monoxide dehydrogenase), CooS (carbon monoxide dehydrogenase), CysE (serine O-acetyltransferase), CysK (cysteine synthase), Fd (ferredoxin), Fdh (formate dehydrogenase), Feo (ferrous iron transport system), Fhs [formyl-tetrahydrofolate (THF) synthase], FolD (Methylene-THF dehydrogenase), Frd (succinate dehydrogenase / fumarate reductase), Gan (maltooligosaccharide transport system), GdhA (glutamate dehydrogenase), GlnA (glutamine synthetase), GltB (glutamate synthase), GlyA (glycine hydroxymethyltransferase), Hdr (heterodisulfide reductase), Hyd (hydrogenase), Mod (molybdate transport system), MvhD (F420-non-reducing hydrogenase iron-sulfur subunit), Msm (multiple sugar transport system ATP-binding protein), NADH (nicotinamide adenine dinucleotide), Nar (nitrate reductase), Nuo (NADH-oxidoreductase), PAPS (3′-phosphoadenosine 5′-phosphosulfate reductase), Por (pyruvate ferredoxin oxidoreductase), Pst (phosphate transport system), PTS (phosphotransferase), Rfb (lipopolysaccharide transport system), Rnf (Na+-translocating ferredoxin:NAD+ oxidoreductase), Sat (ATP sulfurylase enzyme), SbtA (high affinity Na+-dependent bicarbonate transporter), Sir (sulfite reductase), Trk (Trk system potassium uptake protein), Znu (zinc transport system).
Paper: Single-Cell Genomics of Novel Actinobacteria With the Wood–Ljungdahl Pathway Discovered in a Serpentinizing System. Nancy Merino, et al. Front Microbiol. 2020;11:1031. PMC7325909, F5
Pathway figure: Predicted metabolic functions of the Hakuba co-assembly
